Organisms with evidence: Arabidopsis thaliana, Pisum sativum, Vigna radiata
Source: PlantCyc 17.0

Steps:
1. β-L-arabinopyranose + ATP => β-L-arabinose 1-phosphate + ADP + H+ (EC 2.7.1.46)
   enzyme: arabinose kinase [Arabidopsis thaliana], encoded by ARA1 (AT4G16130); evidence: PMID 10344205. Note: Arabidopsis thaliana plants defective in expression of the ARA1 gene are sensitive to the exogenous application of the monosaccharide L-arabinose (L-Ara). The defect was shown to be the result of the deleterious intracellular accumulation of free L-Ara. This accumulation was the result of a defect in L-arabinose kinase activity, preventing the incorporation of free L-Ara into polysaccharides and glycoproteins via the salvage pathway. A reduced L-Ara kinase activity was detected in mutant ara1 compared to wild-type Arabidopsis. At the time of this review, the enzyme has not been purified to homogeneity.
   enzyme: arabinose kinase [Vigna radiata], gene not recorded; activated by Mn2+, Mg2+, Co2+; evidence: PMID 14426659, 165743. Note: Extracts from Phaseolus aureus seedlings were shown to phosphorylate L-arabinose into L-arabinose 1-phosphate. The enzyme requires ATP for activity (although GTP and UTP can be used albeit much less efficiently), as well as divalent metals such as Mg2+, Mn2+ or Co2+. The enzyme catalyzing the reaction has not been purified to homogeneity.
2. H+ + β-L-arabinose 1-phosphate + UTP <=> UDP-β-L-arabinopyranose + pyrophosphate (EC 2.7.7.37)
   enzyme: UDP-L-arabinose pyrophosphorylase [Arabidopsis thaliana], encoded by AT5G52560; evidence: PMID 16757173, 19509290. Note: USP is a UDP-sugar pyrophosphorylase with a broad substrate specificity [PMID 16757173, 17341835]. Therefore it is likely to participate in several related nucleotide sugar salvage pathways. It may also contribute to the de novo biosynthesis of UDP-GlcA via the UDP-α-D-glucuronate biosynthesis (from myo-inositol) pathway. In one study, it was shown to have a preference for α-D-glucuronate 1-phosphate in the forward direction and UDP-α-D-glucuronate in the reverse direction in vitro. The enzyme also had a strict preference for UTP as a nucleotide donor and required Mn2+ or Mg2+ but did not function with Ca2+. There is some disagreement about whether the enzyme acts on β-L-arabinose 1-phosphate and α-D-xylose 1-phosphate at physiologically relevant levels [PMID 16757173, 17341835]. There was also no direct characterization of the ability of USP to act on α-D-galacturonate 1-phosphate (GalA-1-P), however, if purified recombinant USP is added to a reaction mixture containing the products of GalAK, including GalA-1-P, then UDP-α-D-galacturonate is formed. Expression analysis indicates that USP transcripts are present in Arabidopsis seedlings, rosettes, and inflorescences and UDP-glucuronate pyrophosphorylase activity can also be detected in these organs and tissues although it cannot be conclusively attributed to USP.
   enzyme: UDP-L-arabinose pyrophosphorylase [Pisum sativum], encoded by USP; activated by Mn2+, Mg2+; evidence: PMID 15326166. Note: The Pisum sativum USP gene was shown to encode a UDP-sugar pyrophosphorylase (UTP:monosaccharide 1-phosphate uridylyltransferase). The enzyme appears to have a preference for galactose 1-phosphate and glucose 1-phosphate as substrates, but is also able to utilize several monosaccharides 1-phosphate including glucuronate 1-phosphate, arabinose 1-phosphate or xylose 1-phosphate. Comparatively, N-acetylglucosamine 1-phosphate is a poor substrate while mannose 1-phosphate and L-fucose 1-phosphate do not serve as substrates. The reaction is reversible and has an absolute requirement for divalent cations such as Mg2+ and Mn2+ for activity.

Genes (3): ARA1, AT5G52560, USP

The pathway described above is: UDP-β-L-arabinose biosynthesis II (from β-L-arabinose)

Identifier: PWY-82
Pathway class: UDP-sugar Biosynthesis
Expected taxonomic range: Embryophyta
References: PMID 14426659, 10517829, 15326166

Summary:
General Information: L-Arabinose, the 4-epimer of D-xylose, is a monosaccharide found primarily in plants. It is mainly present in cell wall polymers such as pectic (rhamnogalacturonan I, rhamnogalacturonan II) and hemicellulosic (xylan, xyloglucan) components, as well as in the glycosyl-moieties of proteins such as arabinogalactan proteins and extensions [PMID 10517829, 10640355]. Although little is known of the incorporation of arabinose into these polymers or the contribution of the arabinosyl-substituents to the functions of the wall polymers, it has been demonstrated that arabinose-containing polymers are derived from UDP-L-arabinose, the activated sugar used by arabinosyltransferases. The formation of UDP-L-arabinose occurs via two routes: a) a salvage pathway leading to the formation of UDP-L-arabinose from free arabinose (this pathway), and b) a de novo synthesis route involving the epimerisation of UDP-D-xylose by a UDP-D-xylose 4-epimerase (UDP-β-L-arabinose biosynthesis I (from UDP-α-D-xylose)). In plants, the primary role of the sugar salvage pathways is presumed to be in the recycling of sugars derived from the turnover of macromolecules such as polysaccharides, galactolipids and proteoglycans, which have sugar components. Key Notes on the Enzymes: Numerous bacterial, fungal, and mammalian sugar kinase genes have been isolated and have led to the identification of three evolutionarily distinct gene families: hexokinase, ribokinase and galactokinase families. In plants, few enzymes of the galactokinase have been described: both galactokinase and arabinokinase activities have been reported in cell-free preparations from seedlings of Phaseolus aureus [PMID 14426659, 165743]; additionally, the Arabidopsis thaliana ARA1 gene encoding an arabinose kinase (its activity was detected in crude extracts) has been cloned. The formation of UDP-L-arabinose at the end of the salvage pathway is achieved by a UDP-L-arabinose pyrophosphorylase. An enzyme with such activity has been purified from pea sprouts. This enzyme (USP for 'UDP-sugar pyrophosphorylase') was shown to have a broad range of monosaccharide substrates [PMID 15326166]. Important Note: In cell wall the majority of arabinose is in a furanose, not pyranose, configuration.
